MNXR97979: Ethanol monooxygenase

Reaction: ethanol + H(+) + O2 + NADPH = NADP(+) + acetaldehyde + 2 H2O
Mass and charge balanced.
Compounds:
- ethanol (MNXM1108092; chebi:16236), C2H6O, charge 0, SMILES CCO
- H(+) (MNXM1; mnx:PROTON), H, charge 1, SMILES [H+]
- O2 (MNXM735438; chebi:15379), O2, charge 0, SMILES O=O
- NADPH (MNXM738702; chebi:57783), C21H26N7O17P3, charge -4, SMILES NC(=O)C1=CN([C@@H]2O[C@H](COP(=O)([O-])OP(=O)([O-])OC[C@H]3O[C@@H](N4C=NC5=C4N=CN=C5N)[C@H](OP(=O)([O-])[O-])[C@@H]3O)[C@@H](O)[C@H]2O)C=CC1
- NADP(+) (MNXM5; chebi:58349), C21H25N7O17P3, charge -3, SMILES NC(=O)C1=CC=C[N+]([C@@H]2O[C@H](COP(=O)([O-])OP(=O)([O-])OC[C@H]3O[C@@H](N4C=NC5=C4N=CN=C5N)[C@H](OP(=O)([O-])[O-])[C@@H]3O)[C@@H](O)[C@H]2O)=C1
- acetaldehyde (MNXM75; chebi:15343), C2H4O, charge 0, SMILES CC=O
- H2O (WATER; mnx:WATER), H2O, charge 0, SMILES [H]O[H]

The same reaction in each source database:
- BiGG ETOHMO (Ethanol monooxygenase): Acetaldehyde + 2 H2O H2O + Nicotinamide adenine dinucleotide phosphate = Ethanol + H+ + Nicotinamide adenine dinucleotide phosphate - reduced + O2 O2
- ModelSEED rxn26848 (RXN66-2.c): NADPH + O2 + H+ + Ethanol = 2 H2O + NADP + Acetaldehyde
- ModelSEED rxn26849 (RXN66-2.r): NADPH + O2 + H+ + Ethanol = 2 H2O + NADP + Acetaldehyde
- VMH ETOHMO: O2 + h + Nicotinamide adenine dinucleotide phosphate - reduced + Ethanol => 2 Water + Nicotinamide adenine dinucleotide phosphate + Acetaldehyde
